Nephroblastoma
Organism: Homo sapiens
Source: DisGeNet, disease

Members (33):
- AMER1, ARID1A, ASXL1, BCOR, BCORL1, BRCA2, COL6A3, CTCF, CTNNB1, DGCR8, DICER1, DIS3L2, DROSHA, GLIPR1, GPC3, GPC4, IGF2, MAP3K4, MAX, MLLT1, MYCN, NONO, PALB2, POU6F2, REST, SIX1, SIX2, TP53, TRIP13, TTN, VHL, WT1, XPO5